Pathway: protein lipoylation via endogenous pathway
Organism: Shigella flexneri serotype 5b (strain 8401)

Class: Protein modification

Sub-pathway: protein N(6)-(lipoyl)lysine from octanoyl-[acyl-carrier-protein]
Step 1 of 2: Octanoyltransferase, gene lipB (SFV_0696), UniProt Q0T6P0, EC 2.3.1.181
  octanoyl-[ACP] + L-lysyl-[protein] = N(6)-octanoyl-L-lysyl-[protein] + holo-[ACP] + H(+) [RHEA:17665]
  Location: Cytoplasm
  Function: Catalyzes the transfer of endogenously produced octanoic acid from octanoyl-acyl-carrier-protein onto the lipoyl domains of lipoate-dependent enzymes. Lipoyl-ACP can also act as a substrate although octanoyl-ACP is likely to be the physiological substrate.
  Evidence for the pathway: by sequence model
Step 2 of 2: Lipoyl synthase, gene lipA (SFV_0698), UniProt Q0T6N8, EC 2.8.1.8
  [[Fe-S] cluster scaffold protein carrying a second [4Fe-4S](2+) cluster] + N(6)-octanoyl-L-lysyl-[protein] + 2 oxidized [2Fe-2S]-[ferredoxin] + 2 S-adenosyl-L-methionine + 4 H(+) = [[Fe-S] cluster scaffold protein] + N(6)-[(R)-dihydrolipoyl]-L-lysyl-[protein] + 4 Fe(3+) + 2 hydrogen sulfide + 2 5'-deoxyadenosine + 2 L-methionine + 2 reduced [2Fe-2S]-[ferredoxin] [RHEA:16585]
  Cofactors: [4Fe-4S] cluster
  Location: Cytoplasm
  Function: Catalyzes the radical-mediated insertion of two sulfur atoms into the C-6 and C-8 positions of the octanoyl moiety bound to the lipoyl domains of lipoate-dependent enzymes, thereby converting the octanoylated domains into lipoylated derivatives.
  Evidence for the pathway: by sequence model
